Organism: Bos taurus
Source: CORUM
Cell line: bovine brain cortex
Purification: coimmunoprecipitation
Reference: PMID 9204863

Subunits (2):
- KCNA3 (potassium voltage-gated channel subfamily A member 3): Potassium voltage-gated channel subfamily A member 3
- KCNA4 (potassium voltage-gated channel subfamily A member 4): Potassium voltage-gated channel subfamily A member 4

Complex: Potassium channel complex (KCNA3, KCNA4)
Voltage-dependent Shaker-related (Kv1) K+ channels are composed of transmembrane alpha subunits and peripheral Kv beta proteins. Subunits comprising a number of neuronal K+ channels from bovine brain cortex were deduced by immunoprecipitation and Western blotting, using antibodies specific for Kv1.X and Kv beta subtypes. Only a subset of the theoretically possible oligomers was detected, showing that the synthesis and/or assembly of these multisubunit K+ proteins is controlled to yield a limited variety of K+ channels. Several subpopulations were identified. All Kv1.3 in bovine cortex membranes is complexed with Kv1.4.
Synonyms: Kv1.3-Kv1.4 complex
Functions: potassium channel activity; potassium channel complex; potassium ion transmembrane transport; voltage-gated potassium channel complex
